Organism: Magnetococcus marinus (strain ATCC BAA-1437 / JCM 17883 / MC-1)

Member: Malonyl-[acyl-carrier protein] O-methyltransferase, gene bioC (Mmc1_0033), UniProt A0L3L9, EC 2.1.1.197
  malonyl-[ACP] + S-adenosyl-L-methionine = malonyl-[ACP] methyl ester + S-adenosyl-L-homocysteine [RHEA:17105]
  Function: Converts the free carboxyl group of a malonyl-thioester to its methyl ester by transfer of a methyl group from S-adenosyl-L-methionine (SAM). It allows to synthesize pimeloyl-ACP via the fatty acid synthetic pathway.
  Evidence for the pathway: by sequence model
Member: Putative 8-amino-7-oxononanoate synthase, gene bioF (Mmc1_0031), UniProt A0L3L7, EC 2.3.1.47
  6-carboxyhexanoyl-[ACP] + L-alanine + H(+) = (8S)-8-amino-7-oxononanoate + holo-[ACP] + CO2 [RHEA:42288]
  Cofactors: pyridoxal 5'-phosphate
  Function: Catalyzes the decarboxylative condensation of pimeloyl-[acyl-carrier protein] and L-alanine to produce 8-amino-7-oxononanoate (AON), [acyl-carrier protein], and carbon dioxide.

Sub-pathway: biotin from 7,8-diaminononanoate
Step 2 of 2: Biotin synthase, gene bioB (Mmc1_0034), UniProt A0L3M0, EC 2.8.1.6
  (4R,5S)-dethiobiotin + (sulfur carrier)-SH + 2 reduced [2Fe-2S]-[ferredoxin] + 2 S-adenosyl-L-methionine = (sulfur carrier)-H + biotin + 2 5'-deoxyadenosine + 2 L-methionine + 2 oxidized [2Fe-2S]-[ferredoxin] [RHEA:22060]
  Cofactors: [4Fe-4S] cluster, [2Fe-2S] cluster
  Evidence for the pathway: by sequence model

Pathway: biotin biosynthesis (cofactor biosynthesis) in Magnetococcus marinus (strain ATCC BAA-1437 / JCM 17883 / MC-1).
